References for The Pseudomonas syringae HrpZ Target Host Cell Membrane Cation Channel (HrpZ) Family (TC 1.C.56)
============================================================

Choi, M.S., W. Kim, C. Lee, and C.S. Oh. (2013). Harpins, multifunctional proteins secreted by gram-negative plant-pathogenic bacteria. Mol. Plant Microbe Interact. 26: 1115-1122.
Haapalainen, M., S. Engelhardt, I. Küfner, C.M. Li, T. Nürnberger, J. Lee, M. Romantschuk, and S. Taira. (2011). Functional mapping of harpin HrpZ of Pseudomonas syringae reveals the sites responsible for protein oligomerization, lipid interactions and plant defence induction. Mol Plant Pathol 12: 151-166.
Lee, J., B. Klusener, G. Tsiamis, C. Stevens, C. Neyt, A.P. Tampakaki, N.J. Panopoulos, J. Nöller, E.W. Weiler, G.R. Cornelis, J.W. Mansfield, and T. Nürnberger. (2001). HrpZPsph from the plant pathogen Pseudomonas syringae pv. phaseolicola binds to lipid bilayers and forms an ion-conducting pore in vitro. Proc. Natl. Acad. Sci. USA 98: 289-294.
Tarafdar, P.K., L.V. Vedantam, R.S. Sankhala, P. Purushotham, A.R. Podile, and M.J. Swamy. (2014). Oligomerization, conformational stability and thermal unfolding of Harpin, HrpZPss and its hypersensitive response-inducing c-terminal fragment, C-214-HrpZPss. PLoS One 9: e109871.